MSI2
Type: protein
Organism: Homo sapiens
Identifier: Q96DH6
Protein name: RNA-binding protein Musashi homolog 2

Curated causal relations that act on it:
- HOXA9 (Homeobox protein Hox-A9) increases the expression of MSI2 by transcriptional regulation (indirect).
  Evidence (PMID 20805843; Homo sapiens): Nup98-hoxa9 oncogene binds the putative element at 5.7 kb upstream of transcription start site to trigger the upregulated expression of musashi2 gene (b). The elevated level of musashi2 leads to the downregulation of numb, by binding to the 3' utr of numb mrna to inhibit translation